PRDM10 (PR domain containing 10)
Signalling relations curated in SPIKE. Organism: Homo sapiens.

- Upstream: CREB1 activates (+) PRDM10 by transcription regulation. CREB1 TF target genes [Sherman 2010, PMID 20864035]
- Upstream: ATM regulates (effect not stated) PRDM10 by phosphorylation [Matsuoka 2007, PMID 17525332]